# FSHB
Organism: Homo sapiens
Identifier: P01225
Protein name: Follitropin subunit beta

Regulation collected from pathway and interaction resources:
1. FOXL2 (Forkhead box protein L2) activates FSHB [SPIKE; PMID 19324968]
2. LHX3 (LIM/homeobox protein Lhx3) activates FSHB [SPIKE, Wang; PMID 15271874]
3. LHX4 (LIM/homeobox protein Lhx4) acts on FSHB [SPIKE; PMID 15271874]
4. SMAD3 (SMAD family member 3) induces transcription of FSHB [ExTRI, NTNU.Curated, TFactS; PMID 12554780, 14701940, 14764653, 15375186, 15707600, 15761025, 18022758, 20371653, 21664424, 24601881]
5. SMAD2 (SMAD family member 2) induces transcription of FSHB [ExTRI, GEREDB, NTNU.Curated, TFactS; PMID 12554780, 14701940, 14764653, 15375186, 15707600, 17082263, 18339718, 20371653]
6. FOSB+JUN complex induces transcription of FSHB [ExTRI, NTNU.Curated, TFactS; PMID 18653705, 21292826, 21659477, 23178797, 23275456, 23770611, 9794452]
7. FOSB+JUNB complex induces transcription of FSHB [ExTRI, NTNU.Curated, TFactS; PMID 18653705, 21292826, 21659477, 23178797, 23275456, 23770611, 9794452]
8. FOSB+JUND complex induces transcription of FSHB [ExTRI, NTNU.Curated, TFactS; PMID 18653705, 21292826, 21659477, 23178797, 23275456, 23770611, 9794452]
9. FOSL1+JUN complex induces transcription of FSHB [ExTRI, NTNU.Curated, TFactS; PMID 18653705, 21292826, 21659477, 23178797, 23275456, 23770611, 9794452]
10. FOSL1+JUNB complex induces transcription of FSHB [ExTRI, NTNU.Curated, TFactS; PMID 18653705, 21292826, 21659477, 23178797, 23275456, 23770611, 9794452]
11. FOSL1+JUND complex induces transcription of FSHB [ExTRI, NTNU.Curated, TFactS; PMID 18653705, 21292826, 21659477, 23178797, 23275456, 23770611, 9794452]
12. FOSL2+JUN complex induces transcription of FSHB [ExTRI, NTNU.Curated, TFactS; PMID 18653705, 21292826, 21659477, 23178797, 23275456, 23770611, 9794452]
13. FOSL2+JUNB complex induces transcription of FSHB [ExTRI, NTNU.Curated, TFactS; PMID 18653705, 21292826, 21659477, 23178797, 23275456, 23770611, 9794452]
14. FOSL2+JUND complex induces transcription of FSHB [ExTRI, NTNU.Curated, TFactS; PMID 18653705, 21292826, 21659477, 23178797, 23275456, 23770611, 9794452]
15. FOS+JUN complex induces transcription of FSHB [ExTRI, NTNU.Curated, TFactS; PMID 18653705, 21292826, 21659477, 23178797, 23275456, 23770611, 9794452]
16. FOS+JUNB complex induces transcription of FSHB [ExTRI, NTNU.Curated, TFactS; PMID 18653705, 21292826, 21659477, 23178797, 23275456, 23770611, 9794452]
17. FOS+JUND complex induces transcription of FSHB [ExTRI, NTNU.Curated, TFactS; PMID 18653705, 21292826, 21659477, 23178797, 23275456, 23770611, 9794452]
18. JUN complex induces transcription of FSHB [ExTRI, NTNU.Curated, TFactS; PMID 18653705, 21292826, 21659477, 23178797, 23275456, 23770611, 9794452]
19. JUNB complex induces transcription of FSHB [ExTRI, NTNU.Curated, TFactS; PMID 18653705, 21292826, 21659477, 23178797, 23275456, 23770611, 9794452]
20. JUNB+JUND complex induces transcription of FSHB [ExTRI, NTNU.Curated, TFactS; PMID 18653705, 21292826, 21659477, 23178797, 23275456, 23770611, 9794452]
21. JUND complex induces transcription of FSHB [ExTRI, NTNU.Curated, TFactS; PMID 18653705, 21292826, 21659477, 23178797, 23275456, 23770611, 9794452]
22. JUN+JUNB complex induces transcription of FSHB [ExTRI, NTNU.Curated, TFactS; PMID 18653705, 21292826, 21659477, 23178797, 23275456, 23770611, 9794452]
23. JUN+JUND complex induces transcription of FSHB [ExTRI, NTNU.Curated, TFactS; PMID 18653705, 21292826, 21659477, 23178797, 23275456, 23770611, 9794452]
24. FOS (Protein c-Fos) induces transcription of FSHB [ExTRI, NTNU.Curated; PMID 18653705, 21292826, 21659477, 23178797, 23275456, 23770611]
25. NR5A1 (Steroidogenic factor 1) induces transcription of FSHB [ExTRI, NTNU.Curated; PMID 12697699, 12730328, 23536856, 23754802, 9514159, 9570145]
26. SMAD4 (SMAD family member 4) induces transcription of FSHB [ExTRI, GEREDB, NTNU.Curated, RegNetwork, TFactS, TRED, DoRothEA confidence A; PMID 12554780, 14764653, 15375186, 15707600, 18339718, 20371653]
27. CREB1 (Cyclic AMP-responsive element-binding protein 1) induces transcription of FSHB [ExTRI, NTNU.Curated; PMID 18550775, 20008557, 21986493, 23393127, 8592521]
28. FOXL2 (Forkhead box protein L2) induces transcription of FSHB [ARACNe-GTEx, ExTRI, TFe, DoRothEA confidence A; PMID 20233786, 20810560, 21700720, 22294749]
29. CREM (cAMP-responsive element modulator) represses transcription of FSHB [ExTRI, GEREDB, NTNU.Curated; PMID 10209256, 20008557, 21659477]
30. JUN (Transcription factor Jun) induces transcription of FSHB [ExTRI, NTNU.Curated, TFactS; PMID 21659477, 23178797, 9794452]
31. PITX1 (Pituitary homeobox 1) induces transcription of FSHB [ExTRI, GEREDB, TFactS, TRRUST, DoRothEA confidence A; PMID 12145338, 18339718, 9514159]
32. PITX2 (Pituitary homeobox 2) induces transcription of FSHB [ExTRI, GEREDB, NTNU.Curated, TFactS, TRRUST, DoRothEA confidence A; PMID 12554780, 18022758, 18339718]
33. FOXO1 (Forkhead box protein O1) represses transcription of FSHB [ExTRI, NTNU.Curated, SIGNOR, TRRUST, DoRothEA confidence D; PMID 24065703, 24437485]
34. LHX3 (LIM/homeobox protein Lhx3) induces transcription of FSHB [ARACNe-GTEx, ExTRI, SIGNOR, TFe, TRRUST, DoRothEA confidence A; PMID 15271874, 23766128]
35. PGR (Progesterone receptor) induces transcription of FSHB [ExTRI, GEREDB, NTNU.Curated; PMID 19357364, 22294749]
36. ESR1 (Estrogen receptor) induces transcription of FSHB [ExTRI, NTNU.Curated; PMID 8754772]
37. MSX1 (Homeobox protein MSX-1) represses transcription of FSHB [ExTRI, NTNU.Curated; PMID 19262020]
38. NFYA (Nuclear transcription factor Y subunit alpha) induces transcription of FSHB [NTNU.Curated; PMID 12730328]
39. RUNX2 (Runt-related transcription factor 2) represses transcription of FSHB [ExTRI, GEREDB, NTNU.Curated; PMID 20357224]
40. SKIL (Ski-like protein) represses transcription of FSHB [ExTRI, NTNU.Curated; PMID 21659477]
41. SMAD7 (SMAD family member 7) induces transcription of FSHB [ExTRI, NTNU.Curated; PMID 15707600]
42. TGIF1 (Homeobox protein TGIF1) represses transcription of FSHB [ExTRI, NTNU.Curated; PMID 21659477]
43. Transcription factors without a cited paper, each induces transcription of FSHB: ELK1 [KEGG-MEDICUS]
44. Transcription factors without a cited paper, each regulates transcription of FSHB: LHX4 [TFe, DoRothEA confidence A]
45. Binding partners, no direction known: CGA [HINT, HPRD, IntAct, Lit-BM-17, NetPath, SPIKE; PMID 10563789, 11222739, 15662415, 22802634, 24692546, 36720854, 17145710]; FSHB [HINT, HPRD, NetPath; PMID 11222739, 15662415]

Intercellular roles and location: extracellular, intracellular, ligand, secreted
NetPath pathways: Follicle-stimulating hormone (FSH)